CHURC1-FNTB (Homo sapiens): relations recorded in Comparative Toxicogenomics Database

CHURC1-FNTB is affected by Bisphenol B [PMID 32387340]; S-(1,2-dichlorovinyl)-L-cysteine [PMID 35811015]; doxorubicin [PMID 29803840]; fulvestrant [PMID 31601247]; lipopolysaccharide [PMID 35811015].